# C-C chemokine receptor type 4
KEGG ortholog K04179
Symbol: CCR4, CD194

## Pathways
- Cytokine-cytokine receptor interaction (map04060)
- Viral protein interaction with cytokine and cytokine receptor (map04061)
- Chemokine signaling pathway (map04062)
- Kaposi sarcoma-associated herpesvirus infection (map05167)
- Viral carcinogenesis (map05203)

## Functional classification
- KEGG Orthology (KO) > Brite Hierarchies > Protein families: signaling and cellular processes > G protein-coupled receptors
- KEGG Orthology (KO) > Brite Hierarchies > Protein families: signaling and cellular processes > Cytokine receptors
- KEGG Orthology (KO) > Brite Hierarchies > Protein families: signaling and cellular processes > CD molecules
- G protein-coupled receptors > Rhodopsin family > Chemokine > CC Chemokine
- Cytokine receptors > Chemokine receptors > CC Chemokine
- CD molecules > Proteins

## Genes in model organisms
- Homo sapiens (human): CCR4
- Mus musculus (house mouse): Ccr4
- Rattus norvegicus (rat): Ccr4

## Cross-references
- GO: 0016493

## References
- Power CA et al. Molecular cloning and functional expression of a novel CC chemokine receptor cDNA from a human basophilic cell line. J Biol Chem 270:19495-500 (1995) PMID:7642634
- Inngjerdingen M et al. Human NK cells express CC chemokine receptors 4 and 8 and respond to thymus and activation-regulated chemokine, macrophage-derived chemokine, and I-309. J Immunol 164:4048-54 (2000) doi:10.4049/jimmunol.164.8.4048
